MNXR111401: alpha-N-acetylglucosaminidase family / NAGLU family

Reaction: N-acetyl-D-glucosamine (MNXM1105935) + G13039 (MNXM9329) = G13038 (MNXM9324) + H2O (WATER)
Not balanced or not checked.
EC numbers: 3.2.1.50 (alpha-N-acetylglucosaminidase)

The same reaction in each source database:
- KEGG R07816: G13038 + H2O <=> G13039 + N-Acetyl-D-glucosamine
- ModelSEED rxn31351 (alpha-N-acetylglucosaminidase family / NAGLU family; R_R07816_c): H2O + G13038 = N-Acetyl-D-glucosamine + G13039
